Organism: Mus musculus
Source: CORUM 5.0

Subunits:
1. Nr3c1
2. Pou2f1

Complex: Nr3c1-Pou2f1 complex